ADL-5859
Type: chemical
Organism: Homo sapiens
Identifier: CID:46931003

Targets:
1. ADL-5859 (chemical) up-regulates OPRD1 by chemical activation. Other